Compound: beta-D-Gal-(1->3)-alpha-D-GlcNAc-diphospho-ditrans,octacis-undecaprenol
KEGG compound C20617

Properties:
Formula: C69H115NO17P2
Exact mass: 1291.764
Mol weight: 1292.5954

Reactions:
UDP-alpha-D-galactose + N-Acetyl-D-glucosaminyldiphosphoundecaprenol <=> UDP + beta-D-Gal-(1->3)-alpha-D-GlcNAc-diphospho-ditrans,octacis-undecaprenol (R10432, EC 2.4.1.303)

Classification:
Lipids > PR  Prenol lipids > PR03 Polyprenols > PR0303 Bactoprenol diphosphates

Cross-references:
PubChem: 172232341
